Reaction: CTP + Deaminoneuraminate <-> Diphosphate + CMP-Deaminoneuraminate (SABIO-RK)

Oncorhynchus mykiss: N-acylneuraminate cytidylyltransferase (EC 2.7.7.43), cmas (Q90WG6). Source: Synthesis of CMP-deaminoneuraminic acid (CMP-KDN) using the CTP:CMP-3-deoxynonulosonate cytidylyltransferase from rainbow trout testis. Identification and characterization of a CMP-KDN synthetase (PMID 8381411).
  - CTP + Deaminoneuraminate => Diphosphate + CMP-Deaminoneuraminate; tissue testis; cofactor Mg2+; rate law Michaelis-Menten; pH 9, 25 °C; concentration(CTP) 0.0096 M, concentration(Mg2+) 0.025 M, Vmax 3e-07 M s^-1, Vmax/Km(Deaminoneuraminate) 7.333e-05 s^-1, Km(Deaminoneuraminate) 0.0041 M
  - CTP + Deaminoneuraminate => Diphosphate + CMP-Deaminoneuraminate; tissue testis; rate law Michaelis-Menten; pH 9, 25 °C; concentration(Deaminoneuraminate) 0.0045 M, concentration(Mg2+) 0.025 M, Km(CTP) 0.0026 M, Vmax 2.333e-07 M s^-1